Regulated entity: hypoxanthine
Type: small molecule
Organism: Homo sapiens
Identifier: CHEBI:17368

Curated causal relations that act on it:
- HPRT1 (Hypoxanthine-guanine phosphoribosyltransferase) down-regulates the quantity of hypoxanthine (small molecule) by chemical modification.
  Evidence (PMID 10338013; Homo sapiens): Hypoxanthine phosphoribosyltransferase @HGPRTase; EC 2.4.2.8; hypoxanthine pyrophosphate phosphoribosyltransferase# is a purine salvage enzyme that catalyzes the reversible transfer of the 5-phosphoribosyl group between a-d-5-phosphoribosyl-1- pyrophosphate ~PRPP! and a purine base ~hypoxanthine or guanine! to form a purine nucleotide @inosine monophosphate ~IMP! or guanosine monophosphate ~GMP!#.
- PNP (Purine nucleoside phosphorylase) down-regulates the quantity of hypoxanthine (small molecule) by chemical modification.
  Evidence (PMID 35063692; Homo sapiens): Purine nucleoside phosphorylase (PNP) is a key enzyme in the purine salvage pathway. Inosine and guanosine and the respective deoxynucleosides are substrates of this enzyme. Adenosine and deoxyadenosine are mainly deaminated by adenosine deaminase respectively to inosine and deoxyinosine which are in turn catabolized by PNP